# Cdk1

Organism: Mus musculus
Source: iPTMnet
Note: the organism is that of the substrates

Substrates (phosphorylation sites) (4):
- Npm1 (nucleophosmin 1): T232 (SIGNOR); PMID 11278991
- Map2k1 (mitogen-activated protein kinase kinase 1): T286 (RLIMS-P); T292 (RLIMS-P); PMID 25971971
- Cebpb (CCAAT/enhancer binding protein beta): S64 (RLIMS-P); PMID 15314150
- Des (desmin): S31 (RLIMS-P); PMID 27565725
